EML4: pathway-derived functional interactions
Reactome functional interaction network. Organism: Homo sapiens.

- EML4 is functionally linked, without direction, to [catalysis, inhibition] NEK6, NEK9.
- EML4 is functionally linked, without direction, to [same complex, shared input] AHCTF1, AURKB, B9D2, BIRC5, BUB1, BUB1B, BUB3, CDC20, CDCA8, CENPA, CENPC, CENPE, CENPF, CENPH, CENPI, CENPK, CENPL, CENPM, CENPN, CENPO, CENPP, CENPQ, CENPS, CENPT, CENPU, CKAP5, CLASP1, CLASP2, CLIP1, DSN1, DYNC1H1, DYNC1I1, DYNC1I2, DYNC1LI1, DYNC1LI2, DYNLL1, DYNLL2, ERCC6L, INCENP, ITGB3BP, KIF18A, KIF2A, KIF2B, KIF2C, KNL1, KNTC1, MAD1L1, MAD2L1, MAPRE1, MIS12, NDC80, NDE1, NDEL1, NSL1, NUDC, NUF2, NUP107, NUP133, NUP160, NUP37, NUP43, NUP85, NUP98, PAFAH1B1, PIK3CA, PIK3R1, PLK1, PMF1, PPP1CC, RANBP2, RANGAP1, RCC2, RPS27, SEC13, SEH1L, SGO1, SGO2, SKA1, SKA2, SPC24, SPC25, SPDL1, STAT3, TAOK1, XPO1, ZW10, ZWILCH, ZWINT.